Pathway figure: Glomerular Biomechanical Stress and Lipid Mediators during Cellular Changes Leading to Chronic Kidney Disease
Paper: Glomerular Biomechanical Stress and Lipid Mediators during Cellular Changes Leading to Chronic Kidney Disease. Mukut Sharma, et al. Biomedicines. 2022 Feb;10(2):407. PMC8962328, F4
Text mining of the figure suggests these Homo sapiens genes: PUM3, CYSLTR1, CYSLTR2, ADCY1, ADCY2, ADCY3, ADCY4, ADCY5, ADCY6, ADCY7, ADCY8, ADCY9, ADCY10, HSPG2, PLCE1, PLCZ1, PLCB1, PLCB2, PLCB3, PLCB4, PLCD1, PLCD3, PLCD4, PLCG1, PLCG2, ALOX5AP, ALOX5, LTB4R, LTB4R2, ALOX12, ALOX15, ALOX15B

Caption: (A) Schematic showing leukotrienes synthesis and signaling (LOX-5 pathway). Free arachidonic acid () is converted into LTA4 by 5-LOX by activating protein (FLAP). LTA4 is converted into LTB4 by LTA4 hydrolase or LTC4 by LTC4 synthase. Gamma-Glutamyl Transferase attaches glutathione to LTC4 and generates LTD4. A dipeptidase activity converts LTD4 into LTE4. Box under LTB4 shows its G-protein-coupled receptors BLT1 and BLT2 and ligand preferences and LTB4 functions. The text box under cysteinyl leukotrienes LTC4, LYD4 and LTE4 indicates receptors CysLT1 and CysLT2 with ligand preferences. Downregulation (down) of adenyl cyclase (AC) upregulation (up) of phospholipase C (PLC) coupled to specific G proteins is indicated followed by the cellular effects of cysteinyl LTs. (B). LOX-12 and LOX-15 pathways: Left: Arachidonic acid is metabolized by 12-LOX to 15-hydroperoxyeicosatetraenoic acid/arachidonic acid 15-hydroperoxide (15-HPETE/15-HpETE) or 12(S)-HPETE/12-HPETE. 15-HPETE is further metabolized to yield 15-HETE and lipoxins (specialized pro-resolving mediators). 12-HPETE generates 12-HETE and hepoxilins (anti-inflammatory). Right: Lipoygenase-15 (ALOX15) and ALOX15B generate 15-HETE as the dominant product with a small amount of 12-HETE by ALOX15 activity.
